A KEGG ortholog group

Name of this ortholog: protein N-lysine methyltransferase METTL21C
KEGG ortholog K21805
Symbol: METTL21C
EC: 2.1.1.-

Genes in model organisms:
* Homo sapiens (human): METTL21C
* Mus musculus (house mouse): Mettl21c
* Arabidopsis thaliana (thale cress): AT3G50850, AT5G49560
* Rattus norvegicus (rat): Mettl21c
* Oryza sativa japonica (Japanese rice): 4343651
